Ortholog: cyclin-dependent kinase 14
KEGG ortholog K08821
Symbol: CDK14, PFTK1
EC: 2.7.11.22

Pathways
- Transcriptional misregulation in cancer (map05202)

Functional classification
- KEGG Orthology (KO) > Brite Hierarchies > Protein families: metabolism > Protein kinases
- Enzymes > 2. Transferases > 2.7  Transferring phosphorus-containing groups > 2.7.11  Protein-serine/threonine kinases > 2.7.11.22  cyclin-dependent kinase
- Protein kinases > Serine/threonine kinases: CMGC group > CDK family

Genes in model organisms
- Homo sapiens (human): CDK14
- Mus musculus (house mouse): Cdk14
- Drosophila melanogaster (fruit fly): Eip63E
- Caenorhabditis elegans (nematode): cdk-14
- Rattus norvegicus (rat): Cdk14
- Danio rerio (zebrafish): cdk14

Cross-references
- GO: 0004693

References
- Davidson G et al. Cell cycle control of wnt receptor activation. Dev Cell 17:788-99 (2009) PMID:20059949
